Organism: Homo sapiens

Function
Loads PCNA onto primed templates regulating velocity, spacing and restart activity of replication forks. May couple DNA replication to sister chromatid cohesion through regulation of the acetylation of the cohesin subunit SMC3.

Enzyme or complex: CTF8-DCC1 subcomplex (Sister chromatid cohesion protein DCC1, DSCC1, UniProt Q9BVC3)